Organism: Homo sapiens
Source: UniProt keyword, keyword

Members (49):
ARRB1, ARRB2, CISH, GSK3A, GSK3B, KBTBD6, KBTBD7, LDLRAD4, MFHAS1, NLRP2B, PAK1IP1, PMEPA1, PRR5L, PYDC1, PYDC2, RGS1, RGS10, RGS11, RGS12, RGS13, RGS14, RGS16, RGS17, RGS18, RGS19, RGS2, RGS20, RGS21, RGS22, RGS3, RGS4, RGS5, RGS6, RGS7, RGS7BP, RGS8, RGS9, RGS9BP, RIPOR2, SCAI, SEC14L1, SNX13, SOCS1, SOCS2, SOCS3, SOCS4, SOCS5, SOCS6, SOCS7

Category: Signal transduction inhibitor